Pathway figure: Recent Advances in Ovarian Cancer: Therapeutic Strategies, Potential Biomarkers, and Technological Improvements
Paper: Recent Advances in Ovarian Cancer: Therapeutic Strategies, Potential Biomarkers, and Technological Improvements. Salima Akter, et al. Cells. 2022 Feb;11(4):650. PMC8870715, F1
Possible Homo sapiens genes, matched automatically to the figure's text: MDM2, XIAP, PTEN, PDK1, MTOR, CCND1, EGFR

Caption: PI3K/Akt/mTOR signaling pathway. This pathway is upregulated in ovarian cancer by either (i) receptors of upstream growth factors and ligand stimulation, (ii) indirect activation via cross-talk with JAK/STAT signaling, or (iii) intrinsically via activation of amplified/mutated PI3K or amplification of Akt isoform, or deletion/inactivation in tumor-suppressor protein PTEN. Afuresertib, an Akt inhibitor, is safely used in platinum-resistant ovarian cancer. Most frequently studied mTOR inhibitors in completed OC phase II clinical trials are temsirolimus, ridaforolimus, and everolimus. Ruxolitinib, a JAK inhibitor, is already FDA approved for treatment of polycythemia vera.
